Enzyme class EC 3.13.2.-: Hydrolases > Acting on carbon-sulfur bonds > Thioether and trialkylsulfonium hydrolases

Members:

- EC 3.13.2.1: adenosylhomocysteinase. S-adenosyl-L-homocysteine + H2O = L-homocysteine + adenosine
- EC 3.13.2.2: Transferred entry: 4.4.1.42 (S-adenosyl-L-methionine lyase)
- EC 3.13.2.3: (R)-S-adenosyl-L-methionine hydrolase (adenosine-forming). (R)-S-adenosyl-L-methionine + H2O = adenosine + L-methionine + H(+)
- EC 3.13.2.4: lanthipeptide synthase. (1) a [protein]-L-serine + a [protein]-L-cysteine = a [protein] with lanthionine cross-link + H2O (overall reaction). (2) a [protein]-L-threonine + a [protein]-L-cysteine = a [protein] with 3-methyllanthionine cross-link + H2O (overall reaction)
